Receptor: PLXNB2
Organism: Homo sapiens
Protein name: Plexin-B2

Ligands in cell-cell communication lists:
SEMA4D (Semaphorin-4D): listed by Baccin 2019 (via LIANA), CellChatDB (via LIANA), CellChatDB v2, CellPhoneDB (via LIANA), CellPhoneDB v5, CellTalkDB, Cellinker (via LIANA), ConnectomeDB2025, EMBRACE (via LIANA), HPMR (via LIANA), ICELLNET (via LIANA), ICELLNET v2, LIANA consensus, LRdb, NicheNet v1, NicheNet v2, OmniPath ligrecextra, Ramilowski 2015, Raredon 2019, connectomeDB2020, iTALK; SEMA4 signalling; cell-cell contact; Signaling by Semaphorin; ligand-receptor; Semaphorin; plasma membrane ligand; inferred from the human pair; literature supported; stimulation; Semaphorins; PMID 27533782, 22325954, 11245885, 15330859, 26633812
SEMA4C (Semaphorin-4C): listed by CellChatDB (via LIANA), CellChatDB v2, CellPhoneDB v5, CellTalkDB, Cellinker (via LIANA), ConnectomeDB2025, EMBRACE (via LIANA), ICELLNET (via LIANA), ICELLNET v2, LIANA consensus, LRdb, NicheNet v2, OmniPath ligrecextra, Ramilowski 2015, connectomeDB2020, iTALK; SEMA4 signalling; cell-cell contact; Signaling by Semaphorin; ligand-receptor; Semaphorin; plasma membrane ligand; inferred from the human pair; literature supported; PMID 27533782, 17554007, 29555978, 26198319, 32196115, 32103204, 21122816, 24043639, 26633812
SEMA4G (Semaphorin-4G): listed by Baccin 2019 (via LIANA), CellChatDB (via LIANA), CellChatDB v2, CellPhoneDB (via LIANA), CellPhoneDB v5, CellTalkDB, Cellinker (via LIANA), ConnectomeDB2025, EMBRACE (via LIANA), LIANA consensus, LRdb, NicheNet v2, OmniPath ligrecextra, Ramilowski 2015, connectomeDB2020, iTALK; SEMA4 signalling; cell-cell contact; Signaling by Semaphorin; ligand-receptor; plasma membrane ligand; inferred from the human pair; literature supported; PMID 27533782, 26198319, 32196115, 32103204, 21122816, 26633812
PTN (Pleiotrophin): listed by CellPhoneDB (via LIANA), Cellinker (via LIANA), EMBRACE (via LIANA), LIANA consensus, LRdb, NicheNet v1, NicheNet v2, OmniPath ligrecextra, Qiao 2014, Ramilowski 2015, connectomeDB2020, iTALK; secreted ligand; literature supported; predicted; PMID 16169070, 16713569
SEMA4A (Semaphorin-4A): listed by CellChatDB (via LIANA), CellChatDB v2, CellTalkDB, Cellinker (via LIANA), ConnectomeDB2025, ICELLNET (via LIANA), ICELLNET v2, LIANA consensus, LRdb, NicheNet v2, OmniPath ligrecextra, connectomeDB2020; SEMA4 signalling; cell-cell contact; Semaphorin; plasma membrane ligand; PMID 27533782, 29981480, 20043131, 22442441, 17318185, 26633812
ANG (Angiogenin): listed by ConnectomeDB2025, ICELLNET v2, LIANA consensus, NicheNet v2, connectomeDB2020; Growth factor; secreted ligand; PMID 29100074
SEMA4B (Semaphorin-4B): listed by Cellinker (via LIANA), ConnectomeDB2025, NicheNet v2; inferred from the human pair; PMID 38781210
HLA-E (HLA class I histocompatibility antigen, alpha chain E): listed by NicheNet v1; predicted
PLXNB1 (Plexin-B1): listed by Cellinker (via LIANA)